Reaction: Na(+) [side 1] + L-serine [side 2] + L-methionine [side 1] = Na(+) [side 2] + L-serine [side 1] + L-methionine [side 2]
Mass and charge balanced. Transport between compartments.

The same reaction in each source database:
- BiGG: L-Methionine [cytosol] + Sodium [cytosol] + L-Serine [extracellular] = L-Serine [cytosol] + L-Methionine [extracellular] + Sodium [extracellular]
- VMH: Sodium [extracellular] + L-serine [cytosol] + L-methionine [extracellular] => Sodium [cytosol] + L-serine [extracellular] + L-methionine [cytosol]

Names: Y+LAT2 Utilized transport

Source identifiers: BiGG r1735, VMH r1735
MetaNetX MNXR105662
